Amino acid metabolism in an organism that the file does not name (part 2 of 2)
Subsystem of OptFlux repository model iMZ1055, a genome-scale metabolic model of an organism that the file does not name. It holds 257 reactions and 263 genes.

reaction | equation | compartment | EC | gene rule | PMID
RxnBME0215: cystathionine gamma-synthase (metB) | L-Cysteine + O-Acetyl-L-homoserine -> H+ + Cystathionine + Acetate | cytoplasm | 2.5.1.48 | BMWSH_3372 or BMWSH_3814 | -
RxnBME0239: L-3-cyanoalanine synthase | L-Cysteine + hydrogen cyanide -> Hydrogen sulfide + L-3-cyanoalanine | cytoplasm | 4.4.1.9 | - | -
RxnBME0050: cystathionine gamma-synthase (metB) | Hydrogen sulfide + O-Succinyl-L-homoserine -> H+ + Succinate + L-Homocysteine | cytoplasm | 2.5.1.48 | BMWSH_3372 or BMWSH_3814 | -
RxnBME0217: cystathionine gamma-synthase (metB) | Hydrogen sulfide + O-Acetyl-L-homoserine -> H+ + L-Homocysteine + Acetate | cytoplasm | 2.5.1.49 | BMWSH_4429 | -
RxnBME0046: thiosulfate/3-mercaptopyruvate sulfurtransferase | Sulfite + Mercaptopyruvate -> Pyruvate + Thiosulfate | cytoplasm | 2.8.1.2 | BMWSH_3310 | -
RxnBME0039: cysteine synthase A (cysK) | O-Acetyl-L-serine + Thiosulfate -> H+ + S-Sulfo-L-cysteine + Acetate | cytoplasm | 2.5.1.47 | BMWSH_0407 or BMWSH_5137 | -
RxnBME0216: cystathionine gamma-synthase (metB) | Thiosulfate + thioredoxin dithiol + O-Acetyl-L-homoserine -> H+ + L-Homocysteine + Acetate + Sulfite + thioredoxin disulfide | cytoplasm | 2.5.1.48, 2.5.1.49 | (BMWSH_3372 or BMWSH_3814) or BMWSH_4429 | -
RxnBME0055: S-Adenosyl-L-methionine:DNA (cytosine-5-)-methyltransferase | S-Adenosyl-L-methionine + Cytosine <-> H+ + S-Adenosyl-L-homocysteine + 5-Methylcytosine | cytoplasm | 2.1.1.37 | - | -
RxnBME0056: S-adenosylhomocysteine/5'-methylthioadenosine nucleosidase (mtnN) | H2O + S-Adenosyl-L-homocysteine -> S-Ribosyl-L-homocysteine + Adenine | cytoplasm | 3.2.2.9 | BMWSH_1382 or BMWSH_3583 | -
RxnBME0057: S-ribosylhomocysteine lyase | S-Ribosyl-L-homocysteine -> L-Homocysteine + (4S)-4,5-Dihydroxypentan-2,3-dione | cytoplasm | 4.4.1.21 | BMWSH_0374 | -
RxnBME0058: S-adenosylmethionine decarboxylase | H+ + S-Adenosyl-L-methionine <-> CO2 + S-Adenosylmethioninamine | cytoplasm | 4.1.1.50 | BMWSH_0492 | -
RxnBME0059: spermidine synthase (speE) | S-Adenosylmethioninamine + Spermidine -> H+ + 5'-Methylthioadenosine + Spermine | cytoplasm | 2.5.1.16 | BMWSH_0089 or BMWSH_1585 or BMWSH_2288 or BMWSH_4469 | -
RxnBME0061: S-adenosylhomocysteine/5'-methylthioadenosine nucleosidase (mtnN) | H2O + 5'-Methylthioadenosine -> Adenine + 5-Methylthio-D-ribose | cytoplasm | 3.2.2.9 | BMWSH_1382 or BMWSH_3583 or peg.678 | -
RxnBME0062: ATP:S5-methyl-5-thio-D-ribose 1-phosphotransferase | ATP + 5-Methylthio-D-ribose -> H+ + ADP + S-Methyl-5-thio-D-ribose 1-phosphate | cytoplasm | 2.7.1.100 | BMWSH_3989 | -
RxnBME0063: 5-Methylthio-5-deoxy-D-ribose-1-phosphate ketol-isomerase | S-Methyl-5-thio-D-ribose 1-phosphate <-> S-Methyl-5-thio-D-ribulose 1-phosphate | cytoplasm | 5.3.1.23 | BMWSH_3990 | -
RxnBME0064: imidazoleglycerol-phosphate dehydratase (hisB) | S-Methyl-5-thio-D-ribulose 1-phosphate -> H2O + 2,3-Diketo-5-methylthiopentyl-1-phosphate | cytoplasm | 4.2.1.109 | peg.4042 | -
RxnBME0065: 2,3-diketo-5-methylthiopentyl-1-phosphate enolase (mtnW) | 2,3-Diketo-5-methylthiopentyl-1-phosphate -> 2-Hydroxy-3-keto-5-methylthiopentenyl-1-phosphate | cytoplasm | 5.3.2.5 | BMWSH_3986 | -
RxnBME0066: 2-hydroxy-3-keto-5-methylthiopentenyl-1-phosphate phosphatase (mtnX) | H2O + 2-Hydroxy-3-keto-5-methylthiopentenyl-1-phosphate -> Orthophosphate + 1,2-Dihydroxy-5-(methylthio)pent-1-en-3-one | cytoplasm | 3.1.3.87 | BMWSH_3985 | -
RxnBME0067: 1,2-dihydroxy-5-(methylthio)pent-1-en-3-one:oxygen oxidoreductase | O2 + 1,2-Dihydroxy-5-(methylthio)pent-1-en-3-one -> 2 H+ + Formate + 4-Methylthio-2-oxobutanoic acid | cytoplasm | 1.13.11.54 | peg.4041 | -
RxnBME0069: aminotransferase (mtnE, mtnV) | L-Aspartate + 4-Methylthio-2-oxobutanoic acid -> Oxaloacetate + L-Methionine | cytoplasm | - | BMWSH_3987 | -
RxnBME0060: spermidine synthase (speE) | S-Adenosylmethioninamine + Putrescine -> H+ + Spermidine + 5'-Methylthioadenosine | cytoplasm | 2.5.1.16 | BMWSH_0089 or BMWSH_1585 or BMWSH_2288 or BMWSH_4469 | -
RxnBME0156: Spermidine acetyltransferase | Acetyl-CoA + Spermidine -> H+ + CoA + N-Acetylspermidine | cytoplasm | 2.3.1.57 | BMWSH_3478 | -
RxnBME0244: glutathionylspermidine synthase | ATP + Spermidine + Glutathione -> H+ + ADP + Orthophosphate + glutathionylspermidine | cytoplasm | 6.3.1.8 | BMWSH_2162 | -
RxnBME0092: leucine dehydrogenase | Ammonia + NADH + H+ + 4-Methyl-2-oxopentanoate <-> NAD+ + H2O + L-Leucine | cytoplasm | 1.4.1.9 | BMWSH_0793 | -
RxnBME0161: glutamine amidotransferase (hisH):cyclase (hisF) | L-Glutamine + N-(5'-Phospho-D-1'-ribulosylformimino)-5-amino-1-(5''-phospho-D-ribosyl)-4-imidazolecarboxamide -> H+ + L-Glutamate + D-erythro-1-(Imidazol-4-yl)glycerol 3-phosphate + 1-(5'-Phosphoribosyl)-5-amino-4-imidazolecarboxamide | cytoplasm | - | BMWSH_0208 and BMWSH_0210 | -
RxnBME0162: imidazoleglycerol-phosphate dehydratase | D-erythro-1-(Imidazol-4-yl)glycerol 3-phosphate -> H2O + 3-(Imidazol-4-yl)-2-oxopropyl phosphate | cytoplasm | 4.2.1.19 | BMWSH_0207 | -
RxnBME0177: anthranilate synthase component I | L-Glutamine + Chorismate -> Pyruvate + H+ + L-Glutamate + Anthranilate | cytoplasm | 4.1.3.27 | BMWSH_0909 | -
RxnBME0178: anthranilate phosphoribosyltransferase | 5-Phospho-alpha-D-ribose 1-diphosphate + Anthranilate -> Diphosphate + N-(5-Phospho-D-ribosyl)anthranilate | cytoplasm | 2.4.2.18 | BMWSH_0910 or BMWSH_2218 | -
RxnBME0179: phosphoribosylanthranilate isomerase | N-(5-Phospho-D-ribosyl)anthranilate -> 1-(2-Carboxyphenylamino)-1-deoxy-D-ribulose 5-phosphate | cytoplasm | 5.3.1.24 | BMWSH_0912 | -
RxnBME0180: indole-3-glycerol phosphate synthase | H+ + 1-(2-Carboxyphenylamino)-1-deoxy-D-ribulose 5-phosphate -> H2O + CO2 + Indoleglycerol phosphate | cytoplasm | 4.1.1.48 | BMWSH_0911 | -
RxnBME0181: tryptophan synthase | L-Serine + Indoleglycerol phosphate -> H2O + D-Glyceraldehyde 3-phosphate + L-Tryptophan | cytoplasm | 4.2.1.20 | peg.959 and peg.960 | -
RxnBME0191: L-tryptophan:oxygen 2,3-oxidoreductase (decyclizing) | O2 + L-Tryptophan -> L-Formylkynurenine | cytoplasm | 1.13.11.11 | - | -
RxnBME0192: Formylkynurenine hydrolase | H2O + L-Formylkynurenine -> L-Alanine + H+ + Formylanthranilate | cytoplasm | 3.7.1.3 | - | -
RxnBME0166: L-Histidine ammonia-lyase | L-Histidine -> Ammonia + Urocanate | cytoplasm | 4.3.1.3 | BMWSH_3615 | -
RxnBME0167: urocanate hydratase | H2O + Urocanate -> H+ + 4-Imidazolone-5-propanoate | cytoplasm | 4.2.1.49 | BMWSH_3614 | -
RxnBME0168: imidazolonepropionase | H2O + H+ + 4-Imidazolone-5-propanoate -> N-Formimino-L-glutamate | cytoplasm | 3.5.2.7 | BMWSH_2055 or BMWSH_3613 | -
RxnBME0169: formiminoglutamase | H2O + N-Formimino-L-glutamate -> L-Glutamate + Formamide | cytoplasm | 3.5.3.8 | BMWSH_3612 | -
RxnBME0212: valine dehydrogenase (NADP+) | H2O + NADP+ + L-Valine -> Ammonia + H+ + NADPH + 3-Methyl-2-oxobutanoic acid | cytoplasm | 1.4.1.8 | - | -
RxnBME0084: leucine dehydrogenase | Ammonia + NADH + H+ + 3-Methyl-2-oxobutanoic acid -> NAD+ + H2O + L-Valine | cytoplasm | 1.4.1.9 | BMWSH_0793 | -
RxnBME0086: 2-isopropylmalate synthase (leuA) | H2O + Acetyl-CoA + 3-Methyl-2-oxobutanoic acid -> H+ + CoA + (2S)-2-Isopropylmalate | cytoplasm | 2.3.3.13 | BMWSH_0554 | -
RxnBME0087: 3-isopropylmalate/(R)-2-methylmalate dehydratase (leuC and leuD) | (2S)-2-Isopropylmalate <-> H2O + 2-Isopropylmaleate | cytoplasm | 4.2.1.33 | BMWSH_0556 and BMWSH_0557 | -
RxnBME0088: 3-isopropylmalate/(R)-2-methylmalate dehydratase (leuC and leuD) | H2O + 2-Isopropylmaleate <-> (2R,3S)-3-Isopropylmalate | cytoplasm | 4.2.1.33 | BMWSH_0556 and BMWSH_0557 | -
RxnBME0089: 3-isopropylmalate dehydrogenase (leuB) | NAD+ + (2R,3S)-3-Isopropylmalate -> NADH + H+ + (2S)-2-Isopropyl-3-oxosuccinate | cytoplasm | 1.1.1.85 | BMWSH_0555 | -
RxnBME0090: spontaneous | H+ + (2S)-2-Isopropyl-3-oxosuccinate -> CO2 + 4-Methyl-2-oxopentanoate | cytoplasm | - | - | -
RxnBME0094: 2-oxoisovalerate dehydrogenase (acylating; 4-methyl-2-oxopentaoate) | NAD+ + CoA + 4-Methyl-2-oxopentanoate -> NADH + CO2 + 3-Methylbutanoyl-CoA | cytoplasm | 1.2.1.25 | (BMWSH_0795 or BMWSH_3375 or BMWSH_3881) and (BMWSH_0796 and BMWSH_0797) and (BMWSH_0798 or BMWSH_0799) | -
RxnBME0103: acyl-CoA dehydrogenase | 3-Methylbutanoyl-CoA + FAD -> 3-Methylcrotonyl-CoA + FADH2 | cytoplasm | 1.3.99.3 | BMWSH_2881 | -
RxnBME0095: 2-oxoisovalerate dehydrogenase (acylating; 3-methyl-2-oxobutanoate) | NAD+ + CoA + 3-Methyl-2-oxobutanoic acid -> NADH + CO2 + Isobutyryl-CoA | cytoplasm | 1.2.1.25 | (BMWSH_0795 or BMWSH_3375 or BMWSH_3881) and (BMWSH_0796 and BMWSH_0797) and (BMWSH_0798 or BMWSH_0799) | -
RxnBME0101: acyl-CoA dehydrogenase | O2 + 2 Isobutyryl-CoA -> 2 H2O + 2 2-Methylprop-2-enoyl-CoA | cytoplasm | 1.3.99.3 | BMWSH_2881 | -
RxnBME0102: enoyl-CoA hydratase | H2O + 2-Methylprop-2-enoyl-CoA <-> (S)-3-Hydroxyisobutyryl-CoA | cytoplasm | 4.2.1.17 | BMWSH_0519 or BMWSH_1676 or BMWSH_2870 or BMWSH_2876 or BMWSH_4627 or BMWSH_4664 | -
RxnBME0104: 3-hydroxyisobutyryl-CoA hydrolase | H2O + (S)-3-Hydroxyisobutyryl-CoA -> H+ + CoA + 3-Hydroxy-2-methylpropanoate | cytoplasm | 3.1.2.4 | - | -
RxnBME0105: 3-hydroxyacyl-CoA dehydrogenase | NAD+ + 3-Hydroxy-2-methylpropanoate <-> NADH + H+ + (S)-Methylmalonate semialdehyde | cytoplasm | 1.1.1.35 | BMWSH_0267 | -
RxnBME0093: aldehyde dehydrogenase (NAD+) | NAD+ + H2O + (S)-Methylmalonate semialdehyde -> NADH + 2 H+ + Methylmalonate | cytoplasm | 1.2.1.3 | BMWSH_1811 or BMWSH_2860 or BMWSH_3108 or BMWSH_3238 or BMWSH_3664 | -
RxnBME0106: malonate-semialdehyde dehydrogenase (acetylating) / methylmalonate-semialdehyde dehydrogenase | NAD+ + CoA + (S)-Methylmalonate semialdehyde -> NADH + CO2 + Propanoyl-CoA | cytoplasm | 1.2.1.27 | BMWSH_0814 or BMWSH_4751 | -
RxnBME0100: acetyl-CoA acyltransferase (fadA) | CoA + 2-Methylacetoacetyl-CoA <-> Acetyl-CoA + Propanoyl-CoA | cytoplasm | 2.3.1.16 | BMWSH_0268 | -
RxnBME0038: serine O-acetyltransferase | L-Serine + Acetyl-CoA <-> CoA + O-Acetyl-L-serine | cytoplasm | 2.3.1.30 | BMWSH_5120 | -
RxnBME0107: propionyl-CoA carboxylase | ATP + HCO3- + Propanoyl-CoA -> H+ + ADP + Orthophosphate + (S)-Methylmalonyl-CoA | cytoplasm | 6.4.1.3 | BMWSH_0808 | -
RxnBME0108: (R)-2-Methyl-3-oxopropanoyl-CoA 2-epimerase | (S)-Methylmalonyl-CoA <-> (R)-Methylmalonyl-CoA | cytoplasm | 5.1.99.1 | BMWSH_0807 | -
RxnBME0109: methylmalonyl-CoA mutase | (R)-Methylmalonyl-CoA <-> Succinyl-CoA | cytoplasm | 5.4.99.2 | BMWSH_0101 or BMWSH_0800 or BMWSH_0801 | -
RxnBME0047: homoserine O-succinyltransferase | L-Homoserine + Succinyl-CoA -> CoA + O-Succinyl-L-homoserine | cytoplasm | 2.3.1.46 | BMWSH_3299 | -
RxnBME0049: cystathionine gamma-synthase (metB) | H2O + O-Succinyl-L-homoserine -> Ammonia + H+ + Succinate + 2-Oxobutanoate | cytoplasm | 2.5.1.48 | BMWSH_3372 or BMWSH_3814 | -
RxnBME0221: acyl-CoA dehydrogenase | Propanoyl-CoA + FAD -> FADH2 + Propenoyl-CoA | cytoplasm | 1.3.99.3 | BMWSH_2881 | -
RxnBME0222: enoyl-CoA hydratase | H2O + Propenoyl-CoA <-> 3-Hydroxypropionyl-CoA | cytoplasm | 4.2.1.17 | BMWSH_0519 or BMWSH_1676 or BMWSH_2870 or BMWSH_2876 or BMWSH_4627 or BMWSH_4664 | -
RxnBME0220: 4-aminobutyrate aminotransferase (gabT) / (S)-3-amino-2-methylpropionate transaminase (puuE) | 2-Oxoglutarate + beta-Alanine -> L-Glutamate + 3-Oxopropanoate | cytoplasm | 2.6.1.19 | BMWSH_1154 or BMWSH_2861 or BMWSH_4168 or BMWSH_4298 | -
RxnBME0188: D-amino-acid dehydrogenase | NAD+ + H2O + D-Phenylalanine -> Ammonia + NADH + H+ + Phenylpyruvate | cytoplasm | 1.4.99.1 | BMWSH_2885 | -
RxnBME0189: phenylpyruvate carboxy-lyase (phenylacetaldehyde-forming) | H+ + Phenylpyruvate -> CO2 + Phenylacetaldehyde | cytoplasm | 4.1.1.- | - | -
RxnBME0190: Phenylacetaldehyde:NAD+ oxidoreductase | NAD+ + H2O + Phenylacetaldehyde -> NADH + 2 H+ + Phenylacetic acid | cytoplasm | 1.2.1.39 | - | -
RxnBME0164: histidinol-phosphatase (PHP family) | H2O + L-Histidinol phosphate -> Orthophosphate + L-Histidinol | cytoplasm | 3.1.3.15 | BMWSH_0442 or BMWSH_1818 or BMWSH_4132 | -
RxnBME0165: histidinol dehydrogenase (hisD) | 2 NAD+ + H2O + L-Histidinol -> 2 NADH + 3 H+ + L-Histidine | cytoplasm | 1.1.1.23 | BMWSH_0206 | -
RxnBME0141: pyrroline-5-carboxylate reductase (proC) | 2 H+ + NADPH + (S)-1-Pyrroline-5-carboxylate -> NADP+ + L-Proline | cytoplasm | 1.5.1.2 | BMWSH_0818 or BMWSH_2952 or BMWSH_3268 | -
RxnBME0140: proline dehydrogenase | FAD + L-Proline -> H+ + FADH2 + (S)-1-Pyrroline-5-carboxylate | cytoplasm | 1.5.99.8 | BMWSH_0194 or BMWSH_0265 or BMWSH_1400 | -
RxnBME0142: pyrroline-5-carboxylate reductase (proC) | NADH + 2 H+ + (S)-1-Pyrroline-5-carboxylate -> NAD+ + L-Proline | cytoplasm | 1.5.1.2 | BMWSH_0818 or BMWSH_2952 or BMWSH_3268 | -
RxnBME0147: 1-pyrroline-5-carboxylate dehydrogenase (putA) | 2 H2O + NADP+ + (S)-1-Pyrroline-5-carboxylate -> H+ + L-Glutamate + NADPH | cytoplasm | 1.5.1.12 | BMWSH_1401 or BMWSH_4596 | -
RxnBME0045: L-lactate dehydrogenase | NADH + H+ + Mercaptopyruvate -> NAD+ + 3-Mercaptolactate | cytoplasm | 1.1.1.27 | BMWSH_4712 | -
RxnBME0037: L-Serine hydro-lyase | L-Serine -> H2O + 2-Aminoacrylate | cytoplasm | 4.3.1.17 | BMWSH_1001 or BMWSH_1002 | -
RxnBME0082: leucine dehydrogenase | Ammonia + NADH + H+ + (S)-3-Methyl-2-oxopentanoic acid -> NAD+ + H2O + L-Isoleucine | cytoplasm | 1.4.1.9 | BMWSH_0793 | -
RxnBME0096: 2-oxoisovalerate dehydrogenase (acylating; 3-methyl-2-oxopentanoate) | NAD+ + CoA + (S)-3-Methyl-2-oxopentanoic acid -> NADH + CO2 + (S)-2-Methylbutanoyl-CoA | cytoplasm | 1.2.1.25 | (BMWSH_0795 or BMWSH_3375 or BMWSH_3881) and (BMWSH_0796 and BMWSH_0797) and (BMWSH_0798 or BMWSH_0799) | -
RxnBME0097: acyl-CoA dehydrogenase | O2 + 2 (S)-2-Methylbutanoyl-CoA -> 2 H2O + 2 2-Methylbut-2-enoyl-CoA | cytoplasm | 1.3.99.3 | BMWSH_2881 | -
RxnBME0098: enoyl-CoA hydratase | H2O + 2-Methylbut-2-enoyl-CoA <-> (2S,3S)-3-Hydroxy-2-methylbutanoyl-CoA | cytoplasm | 4.2.1.17 | BMWSH_0519 or BMWSH_1676 or BMWSH_2870 or BMWSH_2876 or BMWSH_4627 or BMWSH_4664 | -
RxnBME0099: 3-hydroxyacyl-CoA dehydrogenase | NAD+ + (2S,3S)-3-Hydroxy-2-methylbutanoyl-CoA <-> NADH + H+ + 2-Methylacetoacetyl-CoA | cytoplasm | 1.1.1.35 | BMWSH_0267 | -
RxnBME0010: succinate-semialdehyde dehydrogenase (NADP) (gabD) | H2O + Succinate semialdehyde + NADP+ -> 2 H+ + Succinate + NADPH | cytoplasm | 1.2.1.16 | BMWSH_1157 or BMWSH_3774 | -
RxnBME0214: ornithine decarboxylase | H+ + L-Ornithine -> CO2 + Putrescine | cytoplasm | 4.1.1.17 | - | -
RxnBME0155: agmatinase (speB) | Putrescine + Urea <-> H2O + Agmatine | cytoplasm | 3.5.3.11 | BMWSH_0090 or BMWSH_2981 or BMWSH_4377 | -
RxnBME0132: Urea:carbon-dioxide ligase (ADP-forming) | ATP + HCO3- + Urea <-> H+ + ADP + Orthophosphate + Urea-1-carboxylate | cytoplasm | 6.3.4.6 | BMWSH_4263 | -
RxnBME0133: allophanate hydrolase | H2O + 3 H+ + Urea-1-carboxylate -> 2 Ammonia + 2 CO2 | cytoplasm | 3.5.1.54 | BMWSH_4264 | -
RxnBME0130: arginine decarboxylase/L-arginine carboxylyase | H+ + L-Arginine -> CO2 + Agmatine | cytoplasm | 4.1.1.19 | BMWSH_3877 | -
RxnBME0131: nitric-oxide synthase | H+ + 4 O2 + 3 NADPH + 2 L-Arginine <-> 4 H2O + 3 NADP+ + 2 L-Citrulline + 2 Nitric oxide | cytoplasm | 1.14.13.39 | BMWSH_4868 | -
RxnBME0026: D-3-phosphoglycerate dehydrogenase (serA) | NAD+ + 3-Phospho-D-glycerate -> NADH + H+ + 3-Phosphonooxypyruvate | cytoplasm | 1.1.1.95 | BMWSH_0866 or BMWSH_2815 or BMWSH_3192 | -
RxnBME0030: D-serine dehydratase (dsdA) | D-Serine -> Pyruvate + Ammonia | cytoplasm | 4.3.1.18 | BMWSH_3178 | -
RxnBME0044: D-cysteine sulfide-lyase (deaminating; pyruvate-forming) | H2O + D-Cysteine -> Pyruvate + Ammonia + Hydrogen sulfide | cytoplasm | 4.4.1.15 | BMWSH_1313 | -
RxnBME0070: 3-isopropylmalate/(R)-2-methylmalate dehydratase | (R)-2-Methylmalate -> H2O + 2-Methylmaleate | cytoplasm | 4.2.1.35 | BMWSH_0556 and BMWSH_0557 | -
RxnBME0071: 3-isopropylmalate/(R)-2-methylmalate dehydratase | H2O + 2-Methylmaleate -> D-erythro-3-Methylmalate | cytoplasm | - | BMWSH_0556 and BMWSH_0557 | -
RxnBME0072: 3-isopropylmalate dehydrogenase | NAD+ + D-erythro-3-Methylmalate -> NADH + CO2 + 2-Oxobutanoate | cytoplasm | - | BMWSH_0555 | -
RxnBME0115: N-Succinyl-LL-2,6-diaminoheptanedioate amidohydrolase | H2O + N-Succinyl-LL-2,6-diaminoheptanedioate -> Succinate + LL-2,6-Diaminoheptanedioate | cytoplasm | 3.5.1.18 | BMWSH_0406 | -
RxnBME0143: 1-pyrroline-5-carboxylate dehydrogenase (putA) | NAD+ + 2 H2O + L-1-Pyrroline-3-hydroxy-5-carboxylate -> NADH + H+ + L-erythro-4-Hydroxyglutamate | cytoplasm | 1.5.1.12 | BMWSH_1401 or BMWSH_4596 | -
RxnBME0146: pyrroline-5-carboxylate reductase (proC) | NADH + 2 H+ + L-1-Pyrroline-3-hydroxy-5-carboxylate -> NAD+ + trans-4-Hydroxy-L-proline | cytoplasm | 1.5.1.2 | BMWSH_0818 or BMWSH_2952 or BMWSH_3268 | -
RxnBME0149: non enzymatic | H2O + H+ + L-1-Pyrroline-3-hydroxy-5-carboxylate <-> L-4-Hydroxyglutamate semialdehyde | cytoplasm | - | - | -
RxnBME0148: 1-pyrroline-5-carboxylate dehydrogenase/proline dehydrogenase | NAD+ + H2O + L-4-Hydroxyglutamate semialdehyde -> NADH + 2 H+ + L-erythro-4-Hydroxyglutamate | cytoplasm | 1.5.1.12, 1.5.99.8 | (BMWSH_1401 or BMWSH_4596) or (BMWSH_0194 or BMWSH_0265 or BMWSH_1400) | -
RxnBME0157: ATP phosphoribosyltransferase | Diphosphate + Phosphoribosyl-ATP <-> ATP + 5-Phospho-alpha-D-ribose 1-diphosphate | cytoplasm | 2.4.2.17 | BMWSH_0205 | -
RxnBME0158: phosphoribosyl-ATP pyrophosphohydrolase / phosphoribosyl-AMP cyclohydrolase (hisIE) | H2O + Phosphoribosyl-ATP -> H+ + Diphosphate + Phosphoribosyl-AMP | cytoplasm | 3.6.1.31 | BMWSH_0211 | -
RxnBME0159: phosphoribosyl-ATP pyrophosphohydrolase / phosphoribosyl-AMP cyclohydrolase (hisIE) | H2O + Phosphoribosyl-AMP -> 5-(5-Phospho-D-ribosylaminoformimino)-1-(5-phosphoribosyl)-imidazole-4-carboxamide | cytoplasm | 3.5.4.19 | BMWSH_0211 | -
RxnBME0160: phosphoribosylformimino-5-aminoimidazole carboxamide ribotide isomerase | 5-(5-Phospho-D-ribosylaminoformimino)-1-(5-phosphoribosyl)-imidazole-4-carboxamide -> N-(5'-Phospho-D-1'-ribulosylformimino)-5-amino-1-(5''-phospho-D-ribosyl)-4-imidazolecarboxamide | cytoplasm | 5.3.1.16 | BMWSH_0209 | -
RxnBME0170: 3-deoxy-7-phosphoheptulonate synthase (aroA) | H2O + Phosphoenolpyruvate + D-Erythrose 4-phosphate -> Orthophosphate + 2-Dehydro-3-deoxy-D-arabino-heptonate 7-phosphate | cytoplasm | 2.5.1.54 | BMWSH_0428 or BMWSH_2179 | -
RxnBME0171: 3-dehydroquinate synthase (aroC) | 2-Dehydro-3-deoxy-D-arabino-heptonate 7-phosphate -> Orthophosphate + 3-Dehydroquinate | cytoplasm | 4.2.3.4 | BMWSH_0908 | -
RxnBME0172: 3-dehydroquinate dehydratase I/II | 3-Dehydroquinate <-> H2O + 3-Dehydroshikimate | cytoplasm | 4.2.1.10 | BMWSH_0763 or BMWSH_4289 | -
RxnBME0173: shikimate 5-dehydrogenase | H+ + NADPH + 3-Dehydroshikimate <-> NADP+ + Shikimate | cytoplasm | 1.1.1.25 | BMWSH_4270 | -
RxnBME0174: shikimate kinase | ATP + Shikimate -> H+ + ADP + Shikimate 3-phosphate | cytoplasm | 2.7.1.71 | BMWSH_4292 | -
RxnBME0175: 3-phosphoshikimate 1-carboxyvinyltransferase (aroA) | Phosphoenolpyruvate + Shikimate 3-phosphate <-> Orthophosphate + 5-O-(1-Carboxyvinyl)-3-phosphoshikimate | cytoplasm | 2.5.1.19 | BMWSH_0915 or BMWSH_2182 | -
RxnBME0176: chorismate synthase | 5-O-(1-Carboxyvinyl)-3-phosphoshikimate -> Orthophosphate + Chorismate | cytoplasm | 4.2.3.5 | BMWSH_0907 or BMWSH_2180 | -
RxnBME0182: 3-deoxy-7-phosphoheptulonate synthase / chorismate mutase (aroG, aroA) | Chorismate -> Prephenate | cytoplasm | 5.4.99.5 | BMWSH_0428 or BMWSH_0595 or BMWSH_2179 | -
RxnBME0183: prephenate hydro-lyase (decarboxylating; phenylpyruvate-forming) | H+ + Prephenate -> H2O + CO2 + Phenylpyruvate | cytoplasm | 4.2.1.51 | BMWSH_0596 | -
RxnBME0185: prephenate dehydrogenase (tyrA2) | NAD+ + Prephenate -> NADH + CO2 + 3-(4-Hydroxyphenyl)pyruvate | cytoplasm | 1.3.1.12 | BMWSH_0914 or BMWSH_2181 | -
RxnBME0210: anthranilate synthase component I | Ammonia + Chorismate -> H2O + Pyruvate + H+ + Anthranilate | cytoplasm | 4.1.3.27 | BMWSH_0909 | -
RxnBME0193: L-Kynurenine hydrolase | H2O + L-Kynurenine -> L-Alanine + H+ + Anthranilate | cytoplasm | 3.7.1.3 | - | -
RxnBME0195: sarcosine oxidase | H2O + O2 + Sarcosine -> H2O2 + Glycine + Formaldehyde | cytoplasm | 1.5.3.1 | BMWSH_3689 | -
RxnBME0200: aldehyde dehydrogenase (formaldehyde, NAD) formaldehyde dehydrogenase | NAD+ + H2O + Formaldehyde -> NADH + 2 H+ + Formate | cytoplasm | - | BMWSH_1714 | -
RxnBME0199: malonate-semialdehyde dehydrogenase (acetylating) / methylmalonate-semialdehyde dehydrogenase | NAD+ + CoA + 2-Methyl-3-oxopropanoate -> NADH + CO2 + Propanoyl-CoA | cytoplasm | 1.2.1.18, 1.2.1.27 | BMWSH_0814 or BMWSH_4751 | -
RxnBME0202: tartrate decarboxylase | H+ + L-tartarate -> CO2 + D-Glycerate | cytoplasm | 4.1.1.73 | BMWSH_3323 | -
RxnBME0203: betaine-aldehyde dehydrogenase (betB, gbsA) | NAD+ + H2O + Betaine aldehyde -> NADH + 2 H+ + Glycine betaine | cytoplasm | 1.2.1.8 | BMWSH_0171 or BMWSH_2980 or BMWSH_4379 | -
RxnBME0211: L-arogenate hydro-lyase (decarboxylating; L-phenylalanine-forming) | H+ + L-Arogenate -> H2O + CO2 + L-Phenylalanine | cytoplasm | 4.2.1.51 | BMWSH_0596 | -
RxnBME0224: 3-Sulfino-L-alanine carboxy-lyase | H+ + 3-sulfino-L-alanine -> CO2 + hypotaurine zwitterion | cytoplasm | - | BMWSH_2746 | -
RxnBME0225: 3-Sulfo-L-alanine carboxy-lyase (taurine-forming) | H+ + L-Cysteate -> CO2 + Taurine | cytoplasm | 4.1.1.15 | BMWSH_2746 | -
RxnBME0226: sulfate adenylyltransferase | 2 H+ + ATP + selenate -> Diphosphate + adenosine phosphoselenate | cytoplasm | 2.7.7.4 | BMWSH_0343 | -
RxnBME0227: adenylylsulfate reductase | adenosine phosphoselenate + 2 ferrocytochrome c -> H+ + AMP + 2 ferricytochrome c + selenite | cytoplasm | - | - | -
RxnBME0228: thioredoxin reductase (NADPH) | 4 H+ + 3 NADPH + selenite -> 3 H2O + 3 NADP+ + selane | cytoplasm | 1.8.1.9 | BMWSH_0213 or BMWSH_0310 or BMWSH_0879 or BMWSH_3699 or BMWSH_4148 | -
RxnBME0240: glutaminase (glsA) | H2O + D-Glutamine -> Ammonia + D-Glutamate | cytoplasm | 3.5.1.2 | BMWSH_4445 | -
RxnBME0241: glutathione peroxidase | H2O2 + 2 Glutathione -> 2 H2O + Glutathione disulfide | cytoplasm | 1.11.1.9 | BMWSH_3296 | -
RxnBME0242: gamma-glutamyltranspeptidase | H2O + Glutathione -> L-Glutamate + Cys-Gly | cytoplasm | 2.3.2.2 | BMWSH_1323 or BMWSH_1869 or BMWSH_2175 or BMWSH_3675 | -
RxnBME0243: L-cysteinylglycine dipeptidase | H2O + Cys-Gly -> Glycine + L-Cysteine | cytoplasm | - | (BMWSH_0315 or BMWSH_3244) or (BMWSH_0416 or BMWSH_0424 or BMWSH_0505 or BMWSH_2319 or BMWSH_2595 or BMWSH_3752) | -